Pathway figure: Emerging commonalities of circRNA-mediated signaling pathways
Paper: Circular RNAs in stem cells: from basic research to clinical implications. Hui-Juan Lu, et al. Biosci Rep. 2022 Jan 28;42(1):BSR20212510. PMC8738868, F4
Text mining of the figure suggests these Homo sapiens genes: APC, GSK3B, CTNNB1, NANOG, CDR1-AS

Caption: When the typical Wnt signaling pathway is activated, β-catenin is secreted from the GSK3β-AXIN-APC complex. Then, β-catenin translocates to the nucleus and drives stemness. Certain circRNAs exert promotive (red) or suppressive (blue) roles by targeting different components of the Wnt pathway. Additionally, circRNAs can mediate the non-canonical Wnt signaling pathway to restrain stemness by up-regulating WNT5B expression (e.g., CDR1as). Abbreviations: hiPSC, human induced pluripotent stem cell; hiPSC-CM, human induced pluripotent stem cell cardiomyocyte.
